Organism: Deinococcus geothermalis (strain DSM 11300 / CIP 105573 / AG-3a)

Sub-pathway: chorismate from D-erythrose 4-phosphate and phosphoenolpyruvate
Step 2 of 7: 3-dehydroquinate synthase, gene aroB (Dgeo_1732), UniProt Q1IXK7, EC 4.2.3.4
  7-phospho-2-dehydro-3-deoxy-D-arabino-heptonate = 3-dehydroquinate + phosphate [RHEA:21968]
  Cofactors: Co(2+), Zn(2+), NAD(+)
  Location: Cytoplasm
  Function: Catalyzes the conversion of 3-deoxy-D-arabino-heptulosonate 7-phosphate (DAHP) to dehydroquinate (DHQ).
  Evidence for the pathway: by sequence model
Step 6 of 7: 3-phosphoshikimate 1-carboxyvinyltransferase, gene aroA (Dgeo_1001), UniProt Q1IZN3, EC 2.5.1.19
  3-phosphoshikimate + phosphoenolpyruvate => 5-O-(1-carboxyvinyl)-3-phosphoshikimate + phosphate [RHEA:21256]
  Location: Cytoplasm
  Evidence for the pathway: by sequence model
Step 7 of 7: Chorismate synthase, gene aroC (Dgeo_1730), UniProt Q1IXK9, EC 4.2.3.5
  5-O-(1-carboxyvinyl)-3-phosphoshikimate = chorismate + phosphate [RHEA:21020]
  Cofactors: FMNH2
  Evidence for the pathway: by sequence model

Pathway: chorismate biosynthesis (metabolic intermediate biosynthesis) in Deinococcus geothermalis (strain DSM 11300 / CIP 105573 / AG-3a).
